Reaction: baeocystin + S-adenosyl-L-methionine = S-adenosyl-L-homocysteine + psilocybin + H(+)
Mass and charge balanced.
Compounds:
- baeocystin (MNXM1100956; chebi:139071), C11H14N2O4P, charge -1, SMILES C[NH2+]CCC1=CNC2=CC=CC(OP(=O)([O-])[O-])=C12
- S-adenosyl-L-methionine (MNXM1363767; chebi:59789), C15H23N6O5S, charge 1, SMILES C[S+](CC[C@H]([NH3+])C(=O)[O-])C[C@H]1O[C@@H](N2C=NC3=C2N=CN=C3N)[C@H](O)[C@@H]1O
- S-adenosyl-L-homocysteine (MNXM1102167; chebi:57856), C14H20N6O5S, charge 0, SMILES NC1=NC=NC2=C1N=CN2[C@@H]1O[C@H](CSCC[C@H]([NH3+])C(=O)[O-])[C@@H](O)[C@H]1O
- psilocybin (MNXM12807; chebi:139072), C12H16N2O4P, charge -1, SMILES C[NH+](C)CCC1=CNC2=CC=CC(OP(=O)([O-])[O-])=C12
- H(+) (MNXM1; mnx:PROTON), H, charge 1, SMILES [H+]

The same reaction in each source database:
- KEGG: S-Adenosyl-L-methionine + Baeocystin <=> S-Adenosyl-L-homocysteine + Psilocybin
- MetaCyc: S-adenosyl-L-methionine + baeocystin => S-adenosyl-L-homocysteine + psilocybin + H+
- Rhea: baeocystin + S-adenosyl-L-methionine = psilocybin + S-adenosyl-L-homocysteine + H(+)
- ModelSEED: S-Adenosyl-L-methionine + 4-hydroxy-N-methyltryptamine 4-phosphate = S-Adenosyl-homocysteine + H+ + Psilocybin

Names: S-adenosyl-L-methionine:baeocystin N-methyltransferase; psilocybin synthase
EC numbers: 2.1.1.345 (psilocybin synthase)
Source identifiers: KEGG R11936, MetaCyc RXN-19092, Rhea 55576, ModelSEED rxn42363
MetaNetX MNXR170534
